# MalR regulon

Organism: Pseudoalteromonas tunicata D2
Source: RegPrecise 3
Regulator type: Transcription factor
Regulation mode: repressor
Size: 7 genes in 5 operons
Method: comparative genomics reconstruction; positions are relative to the first gene's start codon

Regulated operons:
Operon omp(Mal)-trpH-susA
  Site: TTTTGAATACGTATGCAGTC at -153 (score 6.1)
  omp(Mal) (PTD2_18680): Predicted maltose-specific outer membrane transporter, TonB-dependent
  trpH (PTD2_18685): Tryptophan halogenase
  susA (PTD2_18690): Neopullulanase (EC 3.2.1.135)
Operon amyA
  Site: GACTGAATACGTATGCAATT at -83 (score 6.1)
  amyA (PTD2_18700): Alpha-amylase (EC 3.2.1.1)
Operon malZ
  Site: AAATGCATACGTATGCATGC at -125 (score 5.9)
  malZ (PTD2_18670): Maltodextrin glucosidase (EC 3.2.1.20)
Operon amyA2
  Site: TTTTGCATACGTATTCAAAG at -83 (score 6.1)
  amyA2 (PTD2_20842): Alpha-amylase precursor (EC 3.2.1.1)
Operon susB
  Site: GTGTGAATACGTATGCAAGC at -83 (score 5.7)
  susB (PTD2_01461): Alpha-glucosidase (EC 3.2.1.20)

Biological process: Maltose utilization; Maltodextrin utilization
Effector: Maltose
Regulator family: LacI
Regulator locus tag: PTD2_18715
Regulog: MalR - Alteromonadales
